Pathway figure: Neuropathology following treatment with NP03-lithium
Paper: Lithium as a disease-modifying agent for prion diseases. A. Relaño-Ginés, et al. Transl Psychiatry. 2018;8:163. PMC6105724, Fig. 6
Possible Homo sapiens genes, matched automatically to the figure's text: CTNNB1, STAT3, EIF2A, GSK3B, MTOR, GFAP, LRP6

Caption: Lithium (Li) inhibits the activation of the transcription factor STAT3, a regulator of GFAP transcription and astrogliogenesis. This pathway explains the decrease of astrogliosis in mice following treatment with lithium. Lithium also restores Wnt/β-catenin signaling that is impaired in prion diseases (PrPSc) through inactivation of GSK3β. This leads to transcription activation of Wnt target genes, and consequently to the limitation of neuronal loss. Lithium also increases autophagy by activation of mTOR via inactivation of GSK3β. Autophagy regulation is also affected by STAT3 activation that disrupts the interaction with PKR kinase, resulting in eIF2A activation and subsequently induction of autophagy
